Relations of Homo sapiens CAGE1 in Comparative Toxicogenomics Database, through Pathway Commons
Pathway Commons computed the links between genes from records about chemicals. Many just mean that two genes share a chemical or a treatment in the cited papers.

CAGE1 is affected by 5-aza-2'-deoxycytidine [PMID 17891453]; CGP 52608 [PMID 28238834]; aldehyde [PMID 25014914]; pentanal [PMID 26079696]; trichostatin A [PMID 17891453].
CAGE1 is in a complex with RORA.